A drug group

[Class]
* Antibacterial

The drug group described above: Oxyimino beta-lactam
KEGG drug group DG01804

[Members]
* Cefuroxime
* D00262  Cefuroxime (USAN/INN)
* D00914  Cefuroxime axetil (JP19/USP/INN)  <JP/US>
* D00915  Cefuroxime sodium (JAN/USP)  <US>
* D03431  Cefuroxime pivoxetil (USAN)
* Cefotaxime
* D07647  Cefotaxime (INN)
* D00919  Cefotaxime sodium (JP19/USP)  <JP/US>
* Ceftazidime
* D07654  Ceftazidime (INN)
* D00921  Ceftazidime (USP); Ceftazidime hydrate (JP19)  <JP/US>
* Ceftriaxone
* D07659  Ceftriaxone (INN)
* D00924  Ceftriaxone sodium (USP); Ceftriaxone sodium hydrate (JP19)  <JP/US>
* Cefmenoxime
* D07641  Cefmenoxime (INN)
* D01739  Cefmenoxime hydrochloride (JP19/USP)  <JP>
* Ceftizoxime
* D07658  Ceftizoxime (INN)
* D00923  Ceftizoxime sodium (JP19/USP)  <JP>
* D09793  Ceftizoxime alapivoxil hydrochloride (JAN)
* Cefixime
* D00258  Cefixime (INN)
* D07640  Cefixime (USP); Cefixime hydrate (JP19)  <JP/US>
* Cefodizime
* D07643  Cefodizime (INN)
* D01863  Cefodizime sodium (JP19)
* Cefetamet
* D03424  Cefetamet (USAN/INN)
* D01629  Cefetamet pivoxil hydrochloride (JAN)
* Cefpodoxime
* D07650  Cefpodoxime (INN)
* D00920  Cefpodoxime proxetil (JP19/USP)  <JP/US>
* Cefdinir
* D00917  Cefdinir (JP19/USP/INN)  <JP/US>
* D11571  Cefdinir monohydrate  <US>
* Cefditoren
* D07639  Cefditoren (INN)
* D01628  Cefditoren pivoxil (JP19/USAN)  <JP>
* Cefteram
* D07655  Cefteram (INN)
* D01686  Cefteram pivoxil (JP19)  <JP>
* Cefepime
* D02376  Cefepime (USAN/INN)
* D01157  Cefepime hydrochloride (USP); Cefepime dihydrochloride hydrate (JP19)  <JP/US>
* Cefpirome
* D07649  Cefpirome (INN)
* D01401  Cefpirome sulfate (JP19/USAN)
* Cefozopran
* D01052  Cefozopran (INN)
* D02233  Cefozopran hydrochloride (JP19)  <JP>
* Aztreonam
* D00240  Aztreonam (JP19/USP/INN)  <JP/US>
* D06558  Aztreonam lysine (USAN)
* Carumonam
* D07625  Carumonam (INN)
* D01560  Carumonam sodium (JP19/USAN)
* Ceftobiprole
* D08885  Ceftobiprole (USAN/INN)
* D08886  Ceftobiprole medocaril sodium (USAN)  <US>
* D08884  Ceftaroline fosamil (USAN/INN)  <US>
* Cefoselis
* D07646  Cefoselis (INN)
* D02232  Cefoselis sulfate (JAN)
* Ceftolozane
* D10097  Ceftolozane (USAN)
* D10098  Ceftolozane sulfate (JAN/USAN)
* Cefuzonam
* D03432  Cefuzonam (INN)
* D01687  Cefuzonam sodium (JAN)
* Oximonam
* D05300  Oximonam (USAN/INN)
* D05302  Oximonam sodium (USAN)
* Cefquinome
* D07652  Cefquinome (INN)
* D03429  Cefquinome sulfate (USAN)
* Ceftiofur
* D07657  Ceftiofur (INN)
* D01682  Ceftiofur sodium (JAN/USAN)
* D03430  Ceftiofur hydrochloride (USAN)
* D01054  Cefluprenam (JAN/INN)
* D01681  Cefovecin sodium (JAN/USAN)
* D01961  Cefmatilen hydrochloride hydrate (JAN)
* D03425  Cefetecol (USAN)
* D04328  Gloximonam (USAN/INN)
* D05492  Pirazmonam sodium (USAN)
* D06144  Tigemonam dicholine (USAN)
